Construction of the Golgi/endosome network (GEN) and of the IR subnetwork (IRGEN)
The Last Enzyme of the De Novo Purine Synthesis Pathway 5-aminoimidazole-4-carboxamide Ribonucleotide Formyltransferase/IMP Cyclohydrolase (ATIC) Plays a Central Role in Insulin Signaling and the Golgi/Endosomes Protein Network . Martial Boutchueng-Djidjou, et al. Mol Cell Proteomics. 2015 Apr;14(4):1079-1092. PMC4390253, F1

Construction of the Golgi/endosome network (GEN) and of the IR subnetwork (IRGEN). A, A set of 666 proteins from the G/E fraction () were grouped and linked according to their functional and molecular associations; circles correspond to proteins. A link is placed between proteins if a functional or physical association exists, thus forming the GEN. The color corresponds to the cellular component categorization, as calculated by the Gene Ontology plugin Bingo. B, Projection of IR within the GEN (IRGEN). The colors correspond to the functional class to which the associated protein belongs. Yellow represents the IR and the associated proteins (proteins in magnified fonts were identified in the present study). The width of a link is proportional to the distance from IR. Squares correspond to proteins for which the gene was associated with type 2 diabetes. In the IRGEN, 107 genes (45% of the IRGEN) are associated with type 2 diabetes (supplemental Table S4).

Text mining of the figure suggests these Homo sapiens genes: KRT18, CKM, MIF, CAT, CAD, CTH, TPM2, MYL9, TPMT, HP, TKT, GNAT1, GAPDH, CRP, AK2, ANXA2, CLU, PIGR, APOB, CTNNB1, ATIC, UBC, YWHAE, LNPEP, APOA4, PRKCSH, INSR, LPL, FKBP2, KIF5A, PHB2, GSN, CIC, GRB14, ARCN1, PRKAA1, MOGS, LAP, PLVAP, ACACB, LAMP2, OS4
